A lipid-related gene of Arabidopsis thaliana (LIPID MAPS Proteome Database).

Similarity: Contains 1 ENTH (epsin N-terminal homology) domain. {ECO:0000255 PROSITE-ProRule:PRU00243}.
Subcellular Location: Membrane, clathrin-coated pit {ECO:0000250}. Golgi apparatus {ECO:0000250}. Cytoplasmic vesicle, clathrin- coated vesicle {ECO:0000250}. Note=Colocalized with clathrin in the Golgi area. {ECO:0000250}.
GO function: 1-phosphatidylinositol binding (IEA)
GO process: clathrin coat assembly (IEA); endocytosis (IEA)
GO component: Golgi apparatus (IEA); clathrin coat (IEA); coated pit (IEA); cytoplasmic vesicle (IEA)
Domains: AP180 N-terminal homology (ANTH) domain; ENTH_VHS; Epsin-like_N; Phosphoinositide-binding clathrin adaptor, domain 2

The entry described above is AT1G03050, putative clathrin assembly protein (Arabidopsis thaliana).